Relations of Homo sapiens MT-CO1 in Comparative Toxicogenomics Database, through Pathway Commons

MT-CO1 is affected by ozone [PMID 35430440].